Subunit: GPCPD1
Organism: Homo sapiens

Complexes listed under this subunit:
1. GPCPD1 x6 [PDB; PDB:2z0b]